Participants:
- nicotinamide: CHEBI:17154; formula C6H6N2O, charge 0; SMILES NC(=O)c1cccnc1
- 3-cyanopyridine: CHEBI:86556; formula C6H4N2, charge 0; SMILES N#Cc1cccnc1
- H2O [water]: CHEBI:15377; formula H2O, charge 0; SMILES O
Reaction SMILES (left to right): NC(=O)C1=CC=CN=C1>>N#CC1=CC=CN=C1.[H]O[H]
Status: approved, chemically balanced.

Enzymes curated in Swiss-Prot (2 proteins, 2 organisms):
- Caldalkalibacillus thermarum (strain TA2.A1): nthA, Cobalt-containing nitrile hydratase subunit alpha (F5L3T2; physiological direction right-to-left; experimental; PMID:34363653, PMID:34454178, PMID:35919716)
- Pseudonocardia thermophila: Cobalt-containing nitrile hydratase subunit alpha (Q7SID2; physiological direction right-to-left; experimental; PMID:14717710, PMID:35919716)

Literature: PMID:2013281, PMID:16347686, PMID:14717710, PMID:34363653

These participants make up RHEA:85659: nicotinamide = 3-cyanopyridine + H2O
Cross-references: MetaCyc R313-RXN
Specific form of: an amide = a nitrile + H2O (RHEA:85699)
